Organism: Homo sapiens
Source: Ramilowski location, location

Members (377):
ACAP1, ACAP2, ACKR3, ACP2, ADORA3, AGAP1, AGR3, ALS2CL, ANKFY1, ANXA2, AP1AR, AP1M1, AP3S2, APBB1, APP, APPL2, ARC, ARF1, ARF6, ARFGEF2, ARHGAP27, ARRB1, ASAP3, ATP11A, ATP11B, ATP6V0A2, ATP6V0C, ATP6V1A, ATP6V1B1, ATP6V1B2, ATP6V1E1, ATP7B, ATP9A, AVL9, BACE1, BACE2, BET1L, BIRC6, BST2, C3, CALCRL, CASP8, CBL, CCDC154, CCHCR1, CCNA2, CD14, CD151, CD164, CD1C
CD1D, CD1E, CD209, CD300LG, CD63, CD74, CD81, CDH1, CDK2, CDKN1B, CFTR, CHID1, CHMP1B, CHMP3, CHMP4A, CHRM2, CLCN3, CLCN5, CLCN7, CLIP1, CLN3, CLTC, COPB1, CSF3R, CSK, CTSE, CTSL, CTSS, CXCR2, CYTIP, DCSTAMP, DENND6A, DGKH, DIAPH2, DIO3, DMBT1, DNAJC1, DNER, DTX1, DYNC1H1, DYNC1LI1, ECPAS, EEA1, EGFR, EHD1, ENPP7, EPHX1, EPS15, EXOC5, F2R
F2RL1, FADD, FCGRT, FGD5, FGFR4, FKBP15, FLOT1, FLOT2, FLT1, FYCO1, GAPVD1, GBA1, GC, GOLGA1, GOLPH3, GPC1, GPNMB, GPR143, GRAP2, GRB14, GRB2, GRIN2A, GRIN2B, GRIPAP1, GZMH, HAP1, HERC3, HGS, HLA-DMA, HLA-DMB, HLA-DRB1, HSD11B2, HTR4, IDE, IL15, ITCH, ITGB5, ITM2A, ITSN1, ITSN2, KCNJ5, KDR, KIAA0319, LAMP1, LAMP2, LAMTOR3, LAPTM4B, LAT, LDLR, LDLRAP1
LEPR, LRAT, LRP1, LRP2, LRPAP1, M6PR, MAL, MAL2, MAMDC4, MARCHF1, MARCHF2, MARCHF3, MARCHF8, MBTPS1, MGRN1, MIB2, MITD1, MLPH, MME, MSR1, MTM1, MVB12A, MVB12B, MYRIP, NAPG, NDFIP2, NF2, NISCH, NPEPPS, NRBP1, NUMB, OCA2, OCIAD1, OCIAD2, OCRL, OPRM1, OSBPL1A, OSTM1, PACSIN2, PCSK9, PHETA1, PHETA2, PI4K2A, PI4K2B, PIK3C3, PIK3R4, PIP4P2, PKN1, PLD1, PLD2
PLIN3, PMEL, PRF1, PRKCI, PRKCZ, PRKD3, PTGFRN, PTP4A1, PTP4A2, PTP4A3, PTPN13, PTPN23, RAB10, RAB11FIP1, RAB11FIP2, RAB11FIP3, RAB11FIP4, RAB11FIP5, RAB14, RAB15, RAB17, RAB20, RAB22A, RAB23, RAB24, RAB27A, RAB31, RAB34, RAB35, RAB4A, RAB5A, RAB5B, RAB5C, RAB7A, RAB7B, RAB9A, RABEP1, RABEP2, RABEPK, RABGEF1, RAP1A, RAPGEF1, RASSF9, RBSN, RGS12, RHOD, RHOJ, RHOQ, RHPN2, RIN3
RND2, RNF11, RNF128, RPE65, RPS6KC1, RUBCN, RUFY1, S100A11, SCAMP1, SCAMP2, SCAMP3, SCAMP5, SELE, SGK3, SH3KBP1, SIAH1, SLA, SLA2, SLC11A1, SLC11A2, SLC26A7, SLC30A3, SLC30A6, SLC36A2, SLC39A4, SLC39A8, SLC5A7, SLC6A3, SLC6A5, SLC9A3, SLC9A7, SLC9A9, SMO, SNAP23, SNX1, SNX11, SNX12, SNX13, SNX15, SNX16, SNX17, SNX2, SNX20, SNX27, SNX3, SNX4, SNX5, SORT1, SPAST, SPG21
SQSTM1, STAB1, STAM, STAMBP, STARD3, STARD3NL, STEAP2, STMN2, STX11, STX12, STX7, STX8, SYP, SYPL1, SYT7, SYT9, SYTL2, TCL1A, TF, TFRC, TGOLN2, TLR3, TLR7, TLR9, TM9SF2, TMEM192, TMEM9, TMIGD3, TNFAIP1, TNIK, TNK2, TNKS, TNKS2, TOM1, TOM1L1, TRAF3, TRAK1, TRHR, TRIM3, TYRP1, UBAP1, UBIAD1, UNC13D, UNC93B1, USP10, USP6, UVRAG, VAMP1, VAMP2, VAMP4
VAMP8, VDAC1, VIPAS39, VMA22, VOPP1, VPS11, VPS16, VPS25, VPS28, VPS29, VPS35, VPS36, VPS37A, VPS37B, VPS37C, VSIG4, VTI1B, WDFY1, WDR48, WIPI1, ZFYVE16, ZFYVE21, ZFYVE26, ZFYVE27, ZFYVE9, ZNRF1, ZNRF2

Category: endosome